CD2: innate immunity interactions
Curated in InnateDB. Organism: Homo sapiens.

CD2 interacts with LGALS1 (physical association). pull down, T cell, T-lymphocyte cell line, PMID 10642604; affinity chromatography technology, PMID 10642604